curacin intermediate-[CurH pks] (cpd48571) in ModelSEED biochemistry

formula C26H41N4O9PR2S2, charge 0; SMILES *[NH2+][C@@H](COP(=O)([O-])OCC(C)(C)[C@@H](O)C(=O)NCCC(=O)NCCSC(=O)CC/C=C\[C@@H]1CSC([C@@H]2C[C@@H]2C)=N1)C(*)=O

MetaCyc Acyl-CurH

Formed in:
- 2 NADPH + 3 H+ + Malonyl-CoA + curacin intermediate-[CurG pks] + a holo acp domain within [CurH pks] <=> 2 H2O + 2 NADP + CoA + CO2 + curacin intermediate-[CurH pks] + a holo acp domain within [CurG pks] (rxn57529)
Consumed in:
- NADPH + 2 H+ + Malonyl-CoA + curacin intermediate-[CurH pks] + a holo acp domain within [CurI pks] <=> NADP + CoA + CO2 + curacin intermediate-[CurI pks] + a holo acp domain within [CurH pks] (rxn57809)